Category: Germinal center B-cell
Organism: Homo sapiens
Source: UniProt tissue, tissue

Members (2):
1. ARHGAP27, NUGGC